Organism: Borreliella burgdorferi (strain ZS7) (Borrelia burgdorferi)

Sub-pathway: D-ribose 5-phosphate from D-ribulose 5-phosphate (non-oxidative stage)
Step 1 of 1: Ribose-5-phosphate isomerase A, gene rpiA (BbuZS7_0677), UniProt B7J2L2, EC 5.3.1.6
  aldehydo-D-ribose 5-phosphate = D-ribulose 5-phosphate [RHEA:14657]
  Function: Catalyzes the reversible conversion of ribose-5-phosphate to ribulose 5-phosphate.
  Evidence for the pathway: by sequence model

Pathway: pentose phosphate pathway (carbohydrate degradation) in Borreliella burgdorferi (strain ZS7) (Borrelia burgdorferi).
